RHEA:59948: prostaglandin F2alpha-CoA + H2O = prostaglandin F2alpha + CoA + H(+)

Left side:
- prostaglandin F2alpha-CoA [prostaglandin F2α-CoA(4−)]: CHEBI:143532; formula C41H64N7O20P3S, charge -4; SMILES CCCCC[C@H](O)/C=C/[C@@H]1[C@@H](C/C=C\CCCC(=O)SCCNC(=O)CCNC(=O)[C@H](O)C(C)(C)COP(=O)([O-])OP(=O)([O-])OC[C@H]2O[C@@H](n3cnc4c(N)ncnc43)[C@H](O)[C@@H]2OP(=O)([O-])[O-])[C@@H](O)C[C@H]1O
- H2O [water]: CHEBI:15377; formula H2O, charge 0; SMILES O
Right side:
- prostaglandin F2alpha [prostaglandin F2α(1−)]: CHEBI:57404; formula C20H33O5, charge -1; SMILES CCCCC[C@H](O)/C=C/[C@@H]1[C@@H](C/C=C\CCCC(=O)[O-])[C@@H](O)C[C@H]1O
- CoA [coenzyme A(4−)]: CHEBI:57287; formula C21H32N7O16P3S, charge -4; SMILES CC(C)(COP(=O)([O-])OP(=O)([O-])OC[C@H]1O[C@@H](n2cnc3c(N)ncnc32)[C@H](O)[C@@H]1OP(=O)([O-])[O-])[C@@H](O)C(=O)NCCC(=O)NCCS
- H(+) [hydron]: CHEBI:15378; formula H, charge 1; SMILES [H+]
Reaction SMILES (left to right): CCCCC[C@H](O)/C=C/[C@@H]1[C@@H](C/C=C\CCCC(=O)SCCNC(=O)CCNC(=O)[C@H](O)C(C)(C)COP(=O)([O-])OP(=O)([O-])OC[C@H]2O[C@@H](N3C=NC4=C3N=CN=C4N)[C@H](O)[C@@H]2OP(=O)([O-])[O-])[C@@H](O)C[C@H]1O.[H]O[H]>>CCCCC[C@H](O)/C=C/[C@@H]1[C@@H](C/C=C\CCCC(=O)[O-])[C@@H](O)C[C@H]1O.CC(C)(COP(=O)([O-])OP(=O)([O-])OC[C@H]1O[C@@H](N2C=NC3=C2N=CN=C3N)[C@H](O)[C@@H]1OP(=O)([O-])[O-])[C@@H](O)C(=O)NCCC(=O)NCCS.[H+]
Status: approved, chemically balanced.
Gene Ontology function: GO:0052816 long-chain fatty acyl-CoA hydrolase activity
Specific form of: a long-chain fatty acyl-CoA + H2O = a long-chain fatty acid + CoA + H(+) (RHEA:67680)

Enzymes curated in Swiss-Prot (3 proteins, 3 organisms):
- Mus musculus (Mouse): Acot8, Acyl-coenzyme A thioesterase 8 (P58137; physiological direction left-to-right; experimental; PMID:11673457)
- Homo sapiens (Human): ACOT8, Acyl-coenzyme A thioesterase 8 (O14734; physiological direction left-to-right; by similarity)
- Rattus norvegicus (Rat): Acot8, Acyl-coenzyme A thioesterase 8 (Q8VHK0; physiological direction left-to-right; by similarity)

Literature: PMID:11673457
